HADHA (Trifunctional enzyme subunit alpha, mitochondrial, P40939), Homo sapiens
============================================================

Lipid metabolism enzyme curated in SwissLipids (SLP:000000247). Curated reactions: 3.

1. 1'-[1,2-di-(9Z,12Z-octadecadienoyl)-sn-glycero-3-phospho]-3'-[1-(9Z,12Z-octadecadienoyl)-sn-glycero-3-phospho]-glycerol + hexadecanoyl-CoA => CoA + 1'-[1,2-di-(9Z,12Z-octadecadienoyl)-sn-glycero-3-phospho]-3'-[1-(9Z,12Z-octadecadienoyl)-2-hexadecanoyl-sn-glycero-3-phospho]-glycerol (RHEA:43681)
2. 1'-[1,2-di-(9Z,12Z-octadecadienoyl)-sn-glycero-3-phospho]-3'-[1-(9Z,12Z-octadecadienoyl)-sn-glycero-3-phospho]-glycerol + (9Z)-octadecenoyl-CoA => 1'-[1,2-di-(9Z,12Z-octadecadienoyl)-sn-glycero-3-phospho]-3'-[1-(9Z,12Z-octadecadienoyl)-2-(9Z-octadecenoyl)-sn-glycero-3-phospho]-glycerol + CoA (RHEA:43677)
3. 1'-[1,2-di-(9Z,12Z-octadecadienoyl)-sn-glycero-3-phospho]-3'-[1-(9Z,12Z-octadecadienoyl)-sn-glycero-3-phospho]-glycerol + (9Z,12Z)-octadecadienoyl-CoA => 1',3'-bis-[1,2-di-(9Z,12Z-octadecadienoyl)-sn-glycero-3-phospho]-glycerol + CoA (RHEA:43673)